A KEGG ortholog group

Reactions catalysed:
  Hydrogen sulfide + Protein dithiol + 2 p-Benzoquinone <=> Protein-trisulfide + 2 Hydroquinone (R13227)

Pathways:
  Sulfur metabolism (map00920)
  Metabolic pathways (map01100)
  Microbial metabolism in diverse environments (map01120)
  Sulfur cycle (map01320)

Modules:
  Dissimilatory sulfate reduction, sulfate => H2S (M00596)

Functional classification:
  Enzymes > 1. Oxidoreductases > 1.8  Acting on a sulfur group of donors > 1.8.5  With a quinone or similar compound as acceptor > 1.8.5.10  [DsrC]-trisulfide reductase

This ortholog is [DsrC]-trisulfide reductase subunit M.
KEGG ortholog K27187
Symbol: dsrM
EC: 1.8.5.10

Cross-references:
  COG: COG2181

References:
  Pott AS and Dahl C. Sirohaem sulfite reductase and other proteins encoded by genes at the dsr locus of Chromatium vinosum are involved in the oxidation of intracellular sulfur. Microbiology 144 ( Pt 7):1881-94 (1998) PMID:9695921
  Santos AA et al. A protein trisulfide couples dissimilatory sulfate reduction to energy conservation. Science 350:1541-5 (2015) doi:10.1126/science.aad3558
